LDHA (lactate dehydrogenase A)
Signalling relations curated in SPIKE. Organism: Homo sapiens.

Upstream: MYC activates (+) LDHA by transcription regulation. MYC putative target genes [Zeller 2006, PMID 17093053]
Upstream: HIF-1 activates (+) LDHA by transcription regulation [Hirota 2002, PMID 14517667]
Interacts with: HSP90AB1 (Y2H) [PMID 16263121, 17145710]; YWHAZ [PMID 15161933]; XRN1 (Y2H) [PMID 15231747]; NDRG1 (Y2H) [PMID 17145710]; UBE2L6 (Y2H) [PMID 19549727]